L-proline biosynthesis in Danio rerio (Zebrafish) (Brachydanio rerio)

Class: Amino-acid biosynthesis

Sub-pathway: L-proline from L-glutamate 5-semialdehyde
Step 1 of 1: Pyrroline-5-carboxylate reductase 3, gene pycr3, UniProt Q5SPD7, EC 1.5.1.2
  (S)-1-pyrroline-5-carboxylate + NADPH + 2 H(+) => L-proline + NADP(+) [RHEA:14109]
  (S)-1-pyrroline-5-carboxylate + NADH + 2 H(+) => L-proline + NAD(+) [RHEA:14105]
  Location: Cytoplasm
  Evidence for the pathway: by similarity
